KRT19 (keratin 19)
Homo sapiens, PhosphoSitePlus regulatory sites

Protein type: Cytoskeletal
UniProt: P08727

Modified sites with a known effect (2):
- S35 phosphorylation: GVAFRAPsIHGGSGG | function: molecular association, regulation; intracellular localization | process: carcinogenesis, induced; cytoskeletal reorganization | protein binding: HER2 (induced) | note: membrane localization;  Phosphorylation fo K19 regulates its 'Subcellular shape- filamentous to granulated morphology'. | PMID 10212274; 25342465
- K208 sumoylation: EMQIEGLkEELAYLK | domain Filament | process: cytoskeletal reorganization | note: sumoylation regulate solubility;  modified by poly-SUMO-2/3 chains, oxidative stress, apoptosis, and/or phosphatase inhibition increase sumoylation in primary hepatocytes; K to R mutants show filament disorganization | PMID 21062750
